Relations of Homo sapiens ADAMTS20 in Comparative Toxicogenomics Database, through Pathway Commons
Gene-to-gene relations here were derived automatically, often by joining two papers through a shared chemical. They need not mean that one gene acts on the other.

ADAMTS20 has its expression controlled by NOG [PMID 27188386].
ADAMTS20 has its state changed by AQP7 [PMID 11972053, 32406909]; AQP9 [PMID 11972053, 19341753, 32406909]; AS3MT [PMID 28537708, 32406909]; CTSL [PMID 23968587, 32406909]; GSTO1 [PMID 16930657, 32406909]; PNP [PMID 12928150, 19248796, 32406909]; SLCO1B1 [PMID 16479312, 32406909].
ADAMTS20 is affected by Aflatoxin B2 alpha [PMID 30157460]; Chitosamine [PMID 19909832]; Glucosamine [PMID 19909832]; S-(1,2-dichlorovinyl)-L-cysteine [PMID 35811015]; aflatoxin B1 [PMID 27153756, 30157460]; arsenite(3-) [PMID 23974009, 32406909]; benzo[a]pyrene [PMID 27901495]; benzo[e]pyrene [PMID 30157460]; bisphenol F [PMID 31601247]; calcitriol [PMID 16002434]; dioxygen [PMID 24236059]; dorsomorphin [PMID 27188386]; entinostat [PMID 27188386]; malathion [PMID 37047231]; mercury dibromide [PMID 26272509]; methapyrilene [PMID 30157460]; methylmercury chloride [PMID 28001369]; p-chloromercuribenzoic acid [PMID 26272509]; paracetamol [PMID 29067470]; perfluorohexanesulfonic acid [PMID 25812627]; perfluorooctane-1-sulfonic acid [PMID 25812627]; progesterone [PMID 18070364]; trichostatin A [PMID 24935251]; valproic acid [PMID 24383497, 26272509, 27188386].
ADAMTS20 is in a complex with G3BP1.